# TUP1 regulon (part 1 of 3)

Organism: Saccharomyces cerevisiae S288c
Source: YEASTRACT+
Targets: 4442 genes: 574 with DNA binding evidence, 4261 with expression evidence, 393 with both
Sign: positive means that the factor raises the gene's expression

ChIP (direct evidence; Tanaka 2015, PMID 26546823). Strain S288c. Condition: YPD. Genes bound (1):
STE2

ChIP (direct evidence; Tanaka 2015, PMID 26546823). Strain S288c. Condition: YPD + tryptophan (1mg/mL). Genes bound (1):
SUC2

ChIP (direct evidence; Adamczyk 2017, PMID 28961268). Strain MB159-4D. Condition: YP medium 2% glucose. Genes positively regulated (1):
HXT2

ChIP (direct evidence; Tam 2020, PMID 32385261). Strain SK1. Condition: Cells grown until pre-sporulation stage and were shifted to SPO medium. Genes bound (1):
IME1

ChIP (direct evidence; Tam 2020, PMID 32385261). Strain SK1. Condition: Cells grown until pre-sporulation stage and were shifted to SPO medium+ glucose. Genes bound (1):
IME1

ChIP (direct evidence; Tam 2020, PMID 32385261). Strain SK1. Condition: Cells grown until pre-sporulation stage and were shifted to YPD medium. Genes bound (1):
IME1

ChIP (direct evidence; Tam 2020, PMID 32385261). Strain SK1. Condition: Cells grown until pre-sporulation stage and were shifted to YP medium. Genes bound (1):
IME1

ChIP (direct evidence; Tam 2020, PMID 32385261). Strain SK1. Condition: Shift from rich medium to pre-sporulation medium (SPO), 0 hours timepoint. Genes bound (1):
IME1

smFISH - WT vs. TF mutant (direct evidence; Tam 2020, PMID 32385261). Strain SK1. Condition: YPD medium. Genes bound (1):
IME1

smFISH - WT vs. TF double mutant (direct evidence; Tam 2020, PMID 32385261). Strain SK1. Condition: YPD medium. Genes bound (1):
IME1

smFISH - WT vs. TF triple mutant (direct evidence; Tam 2020, PMID 32385261). Strain SK1. Condition: YPD medium. Genes bound (1):
IME1

ChIP (direct evidence; Parnell 2020, PMID 33382702). Strain W303. Condition: YPD medium 30.C. Genes bound (1):
HO

ChIP-seq (direct evidence; Parnell 2020, PMID 33382702). Strain W303. Condition: YPD medium 30.C. Genes bound (16):
HO, PIL1, POG1, ELO1, CDC6, INO1, MTR2, ASH1, PCK1, TPO1, SCW10, FKS3, CLN3, NRG2, UBC4, TEC1

ChIP-qPCR (direct evidence; Parnell 2020, PMID 33382702). Strain W303. Condition: YPD medium 30.C. Genes bound (16):
HO, PIL1, POG1, ELO1, CDC6, INO1, MTR2, ASH1, PCK1, TPO1, SCW10, FKS3, CLN3, NRG2, UBC4, TEC1

ChIP (direct evidence; PMID 36382795). Strain FY2609. Condition: SC medium + BPS (iron starvation). Genes bound (5):
ERG25, ERG1, ERG11, ERG3, ERG5

Chip-on-chip (direct evidence; Hanlon 2011, PMID 21552514). Strain S288c. Condition: YPD medium; mid-log phase. Genes bound (249):
FLO9, TEF2, ICS2, RPS6B, SMP1, YBR190W, DER1, MCM7, YBR209W, PHO89, AGP1, YCR025C, SOR2, YDL228C, PRR2, VMA1, ARF2, RPP1B, RPS16B, PSA1, BSC1, YDR010C, FYV1, RSM10, NRG1,
IPT1, RAD55, CCW22, YDR215C, HSP78, YAP6, HXT7, HXT6, SYF1, APT2, RPS17B, UTP6, RPL37B, API2, YDR535C, DLD3, HXT13, HPA3, PRB1, YEL045C, YEF1, UTR5, URA3, YEL008W, YER010C,
ZRG8, ACA1, HIS1, FCY2, VTC1, PTP3, FTR1, YER158C, YFL063W, AGP3, YFL051C, FRS2, YFL015C, RRT5, YPT32, RPS2, RPL28, SRM1, RPL30, BRP1, RPS25A, TIM21, YGR035C, YGR050C, YGR067C,
RPL11B, YGR107W, YGR139W, RNR4, TDH3, RTA1, YGR242W, SOL4, MGA1, SCW4, YHL041W, RPL8A, OCA5, DUR3, RPL14B, RPL27A, ERC1, YHK8, AHT1, YHR095W, RPS4B, YHR210C, YHR212C, IMA3, SIM1,
POG1, RPI1, PRM5, YIL055C, PDR11, GAT4, YAP5, YIR020C, YJL225C, YJL220W, HXT9, YJL215C, CIS3, IME2, PAM16, YJL027C, YJL007C, IME1, IBA57, YJR128W, YJR146W, YJR157W, HXT16, MCH2, PTK1,
LOT5, YKL162C, KTI12, YKL097C, YKL063C, FBA1, PRI2, YKR041W, YKR075C, RPL40B, ESL2, SIR1, AQY2, RPL8B, IZH3, PDC1, BUD28, YLR076C, YLR111W, RPS31, YLR236C, YLR255C, RPS28B, YLR279W, CTS1,
YLR296W, ECM38, YLR302C, MET17, ACO1, SPO77, RPS22B, YLR400W, YLR402W, RPL31B, BER1, RPS1A, PAU4, YML122C, YML089C, YMR007W, ANY1, ERG5, SOK2, YMR057C, NAT4, YMR082C, YMR122C, RPL13B, RPL36A,
RPL20A, SCW10, FET4, YMR326C, PCL1, YNL179C, YNL146W, MPF1, RPL16B, RPL9B, MNT4, YNR071C, YNR077C, ENB1, IMA2, HXT11, SHR5, YOL085C, RPS15, STI1, YOR029W, YOR050C, RPL3, GAC1, ENV9,
RAX1, YOR314W, COT1, YOR318C, YOR343C, TYE7, PUT4, MSC6, RPS12, DIM1, ATG41, FAS2, RPL1A, NAB3, CUP9, KES1, YPL080C, YPL062W, LCL1, YPL025C, IRC15, HAA1, CMR3, YPR014C, YPR015C,
RPL43A, YPR064W, MRL1, RPS23B, CYC3, KTD1, OSH1, YAR047C, YAR060C, YAR064W, RPS8A, YBL044W, PET9, YBL028C, RPL4A, TIP1, PRY1, ICS3, LYS21, HXT12, LSR1, SNR128, SNR48, SNR63

ChIP-exo (direct evidence; Rossi 2021, PMID 33692541). Strain BY4741. Condition: YPD medium, 25.C. Genes bound (406):
YAL064W, PHO3, PHO5, TEF2, ICS2, AMN1, SMP1, MCM7, COS111, AAG1, THI2, YBR259W, YCR022C, YCR025C, BUD31, GIT1, SOR2, HXT15, PRR2, GLT1, UGA3, RPP1B, YDL129W, PSA1, SIT4,
GPD1, GAL3, SNQ2, ENA1, YDR042C, NRG1, SNF11, RAD55, SED1, GIS1, SND1, YAP6, SWM1, GIC2, TFB1, YDR344C, PDR15, APT2, SSN2, YHP1, PPN1, GNP1, SMT3, API2, SNA2,
FIT1, STL1, YEL067C, HPA3, SIT1, PRB1, GLY1, IES6, YEF1, UTR2, ANP1, UTR5, HYP2, GCN4, YEL008W, MIT1, TIR1, ZRG8, YER034W, ARB1, PHM8, SPO73, HIS1, FCY2, RPS24A,
IES5, SWI4, LSM5, YER158C, AGP3, AQY3, ZNF1, GYP8, STE2, GAT1, MDJ1, YFL015C, HSP12, FZF1, HXK2, RCK1, HSF1, PUS2, PYC1, OLE1, PDR1, ERG4, PMA1, BRP1, SNU71,
CAX4, KSS1, BUD9, YGR050C, FMP48, ERG25, YGR067C, ART5, CLB1, TPO2, SKN1, RNR4, TDH3, YGR210C, ZPR1, SMI1, YAP1802, MPC3, MGA1, SCW4, IMA1, YHL042W, YHL041W, RPL8A, WSC4,
RIM101, DUR3, ERG11, ERC1, YHR033W, YHK8, FSH1, TRM5, PCL5, HXT4, HXT1, HXT5, SPL2, ARO9, SPS100, YHR210C, FLO5, YHR214W, PHO12, IMA3, SIM1, POG1, RPI1, PRM5, SGA1,
RGI2, SYG1, GAT4, YIR020C, HXT9, YJL218W, REE1, IMA5, CDC6, CIS3, URA2, SPT10, PRM10, IME2, SET4, YJL028W, YJL027C, RSF2, YJR128W, RPS4A, YJR146W, HMS2, HXT16, SOR1, JEN1,
MNN4, PTK1, MTR2, ASH1, LOT5, FAS1, PIR1, KTI12, YKL097C, CWP2, CWP1, MSN4, FBA1, MMO1, PHD1, YKR041W, UTH1, MTD1, PTR2, ESL2, PCK1, FLO10, YLL053C, AQY2, FRE6,
TPO1, ISA1, PUF3, YEH1, STU2, SPT8, YLR108C, AHP1, CCW12, HOG1, YLR122C, SLS1, RRN5, TOP3, THI7, PDR8, BOP2, RSO55, CTS1, YLR287C, YLR297W, ECM38, EXG1, ATG39, MRPL15,
CHS5, MID2, FKS1, BER1, INA1, DIF1, CAR2, YML131W, PHO84, YML122C, NAB6, ATR1, RPM2, MIN4, YAP1, PLB2, YMR007W, HXT2, SEC59, SOK2, SPO20, MSN2, AAC1, NAT4, MOT3,
YMR082C, YMR103C, YMR122C, NCW1, GID8, GAT2, RPL13B, RPS16A, NDE1, RGM1, MRPS17, GCV2, ICY1, CLN1, ZRC1, GTO3, YMR265C, RSN1, PRM15, FKS3, YMR316C-A, YMR320W, PCL1, PDR16, ELA1,
RPS3, YNL146W, MFA2, LEU4, RPL9B, SUN4, IDH1, NCE103, DSE4, YNR071C, HXT17, MAN2, HXT11, GRE2, TRM13, SHR5, ZEO1, YOL085C, PHM7, MAM3, DDR2, TIR2, CIN5, YOR029W, HMS1,
YOR062C, RPS7A, RAS1, RGS2, BAG7, ATG40, PDR5, PNS1, WTM2, WTM1, ENV9, SRL1, YOR268C, FAA1, SNC2, PDR10, YOR342C, TYE7, PUT4, ALD4, GDH1, YOR376W, FRE3, YPL277C, DIP5,
GUP2, TRE1, GIP3, ISU1, CAR1, MOT1, YPL068C, HTC1, RGL1, PDR12, LCL1, SKS1, RMI1, IRC15, SWI1, HAL1, YPR015C, GLN1, YPR064W, ROX1, TEF1, CLB2, NCE102, AQY1, HPA2,
YPR196W, BDH2, CYC3, SSA1, EFB1, KTD1, DFP2, YAT1, YAR064W, YAR066W, PRX1, YBL044W, ECM13, FUI1, PRE7, YBL029C-A, FUS3, ACH1, YBR032W, EDS1, TAT1, SLM4, ECM33, TEC1, RPL19A,
AAC3, PRY1, PRY3, ICS3, NET1, YJL043W, YCR024C-B, LYS20, YDR524C-B, YER188C-A, YGL007C-A, YGR035W-A, YHL015W-A, YHR213W-A, YIL046W-A, YIR018C-A, DPI8, YLR285C-A, MIN3, AMK1, YOR032W-A, YOR161C-C, COA2, SPO24, YJL077W-B,
YHR213W-B, YHR214C-E, YLR412C-A, YDR524W-C, MIN7, YJL077W-A

Northern blot - wt vs TF mutant (indirect evidence; Abramova 2001, PMID 11238402). Strain FY23. Condition: Exponential-phase cells grown in YPD medium under aerobic conditions. Genes negatively regulated (10):
PAU24, HEM13, TIR1, TIR3, ANB1, DAN1, DAN4, PAU23, TIR4, TIR2

Northern blot - wt vs TF mutant (indirect evidence; Zaragoza 2001, PMID 11563983). Strain W303-1A. Condition: Glucose repression; cells grown on SC medium with 4% glucose. Genes negatively regulated (1):
MIG1

lacZ - wt vs TF mutant (indirect evidence; Zaragoza 2001, PMID 11563983). Strain W303-1A. Condition: Glucose repression; cells expressing CYC1-URS1-lacZ (upsteam repression sequence 1 of FBP1) grown in YNB with glucose. Genes negatively regulated (1):
FBP1

lacZ - wt vs TF mutant (indirect evidence; Zaragoza 2001, PMID 11563983). Strain W303-1A. Condition: Glucose repression; cells expressing CAT8-lacZ grown in YNB with glucose. Genes negatively regulated (1):
CAT8

lacZ - wt vs TF mutant (indirect evidence; Zaragoza 2001, PMID 11563983). Strain W303-1A. Condition: Glucose repression; cells expressing SIP4-lacZ grown in YNB with glucose. Genes negatively regulated (1):
SIP4

Northern blot - wt vs TF mutant (indirect evidence; Lamb 2003, PMID 12509465). Strain SK1. Condition: Cells grown to exponential phase in YPD medium. Genes negatively regulated (4):
SMP1, YDL038C, PRB1, MNN14

Microarray analysis - wt vs TF mutant (indirect evidence; Lamb 2003, PMID 12509465). Strain SK1. Condition: Cells grown to exponential phase in YPD medium. Genes negatively regulated (21):
SMP1, YDL241W, YDL038C, NRG1, YDR133C, PRB1, SHC1, RIM8, ARN1, WSC4, MNN14, FLO10, FET4, SNO4, GOR1, YNL208W, RSB1, FDH1, YOR389W, YPL277C, YRO2

Microarray analysis - wt vs TF mutant (indirect evidence; Lamb 2003, PMID 12509465). Strain SK1. Condition: Cells grown to exponential phase in YPD medium. Genes positively regulated (3):
UTR2, QDR2, BAR1

RT-PCR - wt vs TF mutant (indirect evidence; Fichtner 2007, PMID 18001350). Strain S288C. Condition: wt versus TF mutant  Sc media  OD:0.7. Genes negatively regulated (2):
FLO11, FLO1

Northern blot - wt vs TF mutant (indirect evidence; Barrales 2008, PMID 18202364). Strain S288c. Condition: YPD medium; mid-log phase. Genes positively regulated (1):
FLO11

Microarray analysis - wt vs TF mutant (indirect evidence; Reimand 2010, PMID 20385592). Strain S288c. Condition: YPD medium; mid-log phase. Genes negatively regulated (2):
MMS4, YML012C-A

Microarray analysis - wt vs TF mutant (indirect evidence; Reimand 2010, PMID 20385592). Strain S288c. Condition: YPD medium; mid-log phase. Genes positively regulated (5):
YEL075W-A, YML057C-A, YDR034C-D, YGR161C-D, YDR210C-D

RT-PCR - wt vs TF mutant (indirect evidence; Tanaka 2015, PMID 26546823). Strain S288c. Condition: YPD. Genes positively regulated (8):
BAP3, GNP1, MUP1, LYP1, TAT2, DIP5, BAP2, TAT1

RT-PCR - wt vs. TF mutant (indirect evidence; Parnell 2019, PMID 31167839). Strain W303. Condition: YPA ( 2% dextrose), 30.C. Genes positively regulated (1):
HO

RT-PCR - wt vs. TF mutant (indirect evidence; Tam 2020, PMID 32385261). Strain SK1. Condition: Exponential cells; 2 hours of exposure to 500 microM of indole-3-Acetic acid (IAA). Genes negatively regulated (1):
IME1

RT-PCR - wt vs. TF mutant (indirect evidence; Tam 2020, PMID 32385261). Strain SK1. Condition: Exponential cells; 30 minutes of exposure to 500 microM of indole-3-Acetic acid (IAA). Genes negatively regulated (1):
IME1

RT-PCR - wt vs. TF mutant (indirect evidence; Sunwoo 2021, PMID 33043399). Strain CEN:PK2. Condition: Ethanol fermentation of K. alvarezii hydrolysate (after glucose depletion). Genes negatively regulated (3):
GAL3, GAL80, GAL4

RT-PCR - wt vs. TF mutant (indirect evidence; Parnell 2020, PMID 33382702). Strain W303. Condition: YPD medium 30.C. Genes negatively regulated (1):
HO

Beta-gal - wt vs TF mutant (indirect evidence; PMID 40816512). Strain BY4743. Condition: YPD medium + 0.2M CaCl2 (calcium stress). Genes positively regulated (1):
CMK2

Northern blot - wt vs TF mutant (indirect evidence; Naik 1997, PMID 9045801). Strain BJ8317. Condition: YPD. Genes negatively regulated (1):
PRB1

Microarray analysis - WT vs TF Deletion (indirect evidence; Reimand 2010, PMID 20385592). Strain BY4741; S288C; R1158. Condition: Standard YPD conditions Dataset ewxtracted from The Longhorn Array Database (LAD). Transcription factor gene deletion. Genes negatively regulated (795):
PAU8, YAL065C, YAL064W-B, TDA8, YAL064W, FLO9, VID24, RAD16, YBR116C, ATG42, YBR144C, YBR178W, SMP1, YPC1, OM14, THI2, MTC4, BIT2, HSM3, YBR277C, HAB1, MAL33, MAL31, YBR300C, PAU24,
VBA3, HMLALPHA1, MRC1, YCL042W, GLK1, FRM2, KCC4, YCL001W-A, PET18, HTL1, BPH1, PHO87, KIN82, YCR097W-A, YCR102C, PAU3, COS7, YDL218W, INH1, ENT1, MSH5, YDL152W, NOP14, NUP84, SRP14,
UBX3, NDE2, BRE1, RAD59, KNH1, STP4, GPR1, GPD1, GPM2, OSH2, MCD1, RMD1, MLG1, SES1, RAD28, PST2, LYS14, RSM10, NRG1, HEM13, VMS1, UBC5, MAK21, VTC5, YDR095C,
MRX16, YDR133C, EKI1, SEC1, SUP35, UBC1, SDH4, VPS64, TRS23, HSP78, YAP6, SUM1, SWR1, HXT7, HXT6, HXT3, YPR1, RGA2, SPT3, SHE9, URH1, YDR401W, DIT2, DIT1, DYN2,
SNX41, DOT1, APT2, UTP6, TOM1, SPP41, RSM28, VPS3, SDH7, EMI2, YDR521W, API2, YDR526C, RBA50, HSP31, IRC4, PAU10, PAU2, UTR4, TIM9, GLC3, MIT1, TIR1, PRP22, AFG3,
KRE29, CAJ1, GPP2, RGI1, PTC2, AIM11, GLE2, DDI1, FTR1, SCC4, PEA2, SPI1, PET122, YER158C, CHD1, RAD3, BMH1, YER187W, YER188W, DDI3, SNZ3, AQY3, DAK2, ZNF1, YFL051C,
PAU5, YFL019C, YFL015C, HSP12, HXT10, SEC4, MSH4, YFR006W, CMK1, GSY1, FAB1, YFR035C, IRC6, COS12, YGL262W, PAU11, YGL260W, YPS5, VEL1, ZRT1, RTF1, TAD1, VID30, BOL2, VAM7,
MDS3, GCN1, YGL188C, ATG1, RCK1, YGL140C, VPS73, TOS8, MRH4, RIM8, CGR1, MSB2, MSP1, MTE1, SCM4, FMP48, SPR3, ERG25, GID10, UPF3, SLX9, PIL1, CLB1, YGR139W, THI4,
RTS3, RNR4, CRH1, PCT1, RTA1, PET54, YGR226C, PHB2, MPC3, LSC2, BRF1, SOL4, RIE1, GND2, RAD2, YGR272C, BIO2, IMA1, MAL11, YGR291C, MAL12, YGR293C, PAU12, PAU13, DFP4,
ARN1, WSC4, DUR3, QCR10, ECM12, YHR022C, MYO1, YHR033W, DOG1, FSH1, SMF2, CPR2, RTC3, HXT4, YHR095W, BIG1, SPS100, THP2, CTR2, OYE2, YHR180W, CTF8, YHR210C, FLO5, YHR213W,
YHR214W-A, PAU14, YIL175W, IMA3, SUC2, BNR1, GUT2, OM45, TAO3, QDR1, SDP1, PFK26, YIL102C, XBP1, SGA1, RNR3, SNP1, VHR1, YIL055C, GPP1, VID28, TIR3, GAT4, FLO11, MND2,
NRE1, YPS6, PAU15, PAU1, IMA4, YJL218W, REE1, IMA5, YJL182C, TOH1, QCR8, AIM23, NCA3, RNR2, PET130, YJL022W, CAL4, TMA22, REC107, NUP85, ANB1, CYC1, GRR1, SFC1, TDA4,
DAN1, DAN4, THI11, YJR157W, HXT16, SOR1, PAU16, COS9, EAP1, YKL202W, FAT3, RSM22, UTP11, YKL097C, CWP1, MBR1, MSN4, NUP120, MMO1, PHD1, YKL036C, UGP1, GPX1, PRY2, YKR032W,
GAP1, SIS2, YKR075C, ECM4, VPS501, PXL1, PTR2, MLP1, BAS1, SIR1, FLO10, VBA5, GEX2, PAU18, YCT1, RNP1, VPS13, UBI4, TPO1, PAU17, SSL1, LOT6, BRE2, PAU23, STU2,
FCF2, ERG3, EMP46, SRL2, SMC4, XDJ1, AHP1, RRN5, PUT1, PEP3, GID11, RNH203, UPS2, YLR169W, IDP2, RFX1, TFS1, CRR1, CCC1, IFH1, YLR225C, EST1, YLR236C, THI7, LIP2,
IRC20, NDL1, LCB5, VPS63, YPT6, BOP2, YLR279W, YLR280C, RSO55, PUT7, ECI1, YLR287C, COQ11, YLR296W, YHC1, ECM38, EXG1, YLR302C, ACO1, IMH1, ATG39, SPH1, TMA10, STE11, ATP10,
ATG17, SPP382, TUS1, RIF2, YLR456W, GAB1, YLR460C, PAU4, YML131W, MSC1, YML122C, NDI1, ATR1, SEC65, TAF13, VPS9, RPM2, YML090W, YML083C, COG8, ORC1, MFT1, PIF1, HUG1, RRN11,
VPS71, LFT1, CDC5, AIM34, MVP1, YMR007W, PLB1, HXT2, SOK2, SPO20, PEX9, STB4, TAP42, FAR8, RSF1, RCH1, SUB1, FAR3, YMR052C-A, YMR057C, SOV1, PDS5, CTF18, YMR090W, MTG1,
PGM2, YKU80, SPG4, EUC1, EPO1, REC114, GAT2, CVM1, ALD3, HOT1, YMR172C-A, DDR48, YMR173W-A, PAI3, SIP18, ECM5, SSO2, MRPS17, SGS1, SPG5, MRPL24, ICY1, YMR196W, VTI1, RAD14,
INP1, YMR206W, CEF1, MRE11, ORA1, RNT1, CUS1, RKR1, HOR7, YMR254C, PET111, SAP30, YMR265C, TMA23, RRN9, URA10, ZDS1, RCE1, PRM15, ATR2, GPI12, DSS1, TDA1, JNM1, DYN3,
UBP15, PAU19, SNZ2, THI12, CLA4, MON2, YNL285W, YNL276C, GOR1, TOF1, IST1, ORC5, SIP3, URE2, JJJ1, IES2, YNL208W, GCR2, YNL195C, YNL194C, KAR1, RHO5, MDG1, BNI5, IBD2,
CUZ1, RPC31, PGA2, EAF7, YNL134C, FAR11, YNL115C, NOP15, YAF9, MET4, NST1, TOP2, END3, SAL1, PMS1, TPM1, APJ1, ARP5, SNI445, BDP1, GPI15, NCE103, SAM50, HRB1, RLP7,
YNR025C, BIO5, FRE4, YNR071C, HXT17, MAN2, PAU6, YOL162W, PAU20, YOL160W, IMA2, HXT11, ZPS1, FRE7, GRE2, YOL150C, DCP1, PFK27, HRT1, MCH4, RRI2, MSN1, NUF2, THI20, DDR2,
SMC5, YOL024W, ESC8, RRP6, YOR008C-A, TIR4, TIR2, AUS1, ERP4, PET127, YOR019W, YOR024W, BUB3, STI1, HMS1, CUE5, YOR050C, ETT1, SGT1, LPL1, SLD7, YOR062C, YNG1, NRT1, YOR072W,
CDC21, UFE1, SKI7, DIA2, WHI5, PTC5, CMR2, ARF3, YOR111W, CEX1, EFT1, BAG7, IRC14, MTR10, YRR1, LCB4, DCS2, IES4, THI72, PEX27, LIP5, MGM1, STE4, SPR2, AIM41,
RUD3, ODC2, MCP1, WTM2, WTM1, KIN4, ESA1, TMA16, YOR268C, HEM4, RFM1, FSH3, PLP2, RDL1, UAF30, ISW2, SNU66, FAA1, HSH49, MIP1, REV1, PYK2, PUT4, SOG2, CIR2,
YOR364W, GPB1, ALD4, AMF1, YOR379C, FIT2, FIT3, YOR387C, FDH1, YOR389W, PAU21, PAU22, HSP32, YPL278C, YPL277C, KAR9, PLC1, ACM1, KEL3, YPL261C, IQG1, USV1, YPL229W, FMP40, YPL216W,
SRP72, IPL1, AFT2, DDC1, GUP2, MF(ALPHA)1, UIP4, CTI6, CUP9, MRPL40, OYE3, ATG29, MLH3, TGS1, PEP4, MKK2, GIP3, ISU1, ODC1, RNY1, PEX25, GDE1, YPL108W, DPC25, YPL102C,
ATG21, YTA6, CWC27, LEE1, ARL3, VPS16, YPL035C, RMI1, ULP1, CTF19, MRPS16, TFC8, LSP1, CIT3, HAL1, ICL2, CMR3, YPR015C, RLF2, CCL1, YPR027C, CSR2, ERV2, YPR039W, MSF1,
YPR064W, ROX1, YPR096C, RPL11A, MRI1, AXL1, CTR1, SPN1, YPR136C, ASN1, YPR147C, SUE1, TDA6, GPH1, SGV1, TIF3, SEC23, GDB1, MLC2, BDH2, CYC3, LDS1, PAU7, YAT1, YAR047C,
FLO1, YAR053W, YAR060C, YAR061W, YAR062W, YAR068W, YAR069C, YAR070C, YBL108W, YBL094C, ATG8, PRX1, YBL062W, SKT5, CMC2, YBL053W, ECM13, PET9, MCM2, HAP3, UGA2, OLA1, PDX3, FMP23, REG2,
YBR051W, RFS1, YBR064W, NRG2, TIP1, ALG14, SPT7, MIS1, AAC3, ARG3, PRY1, TDH1, BET4, MAD2, YPL276W, YCL074W, HXT12, YPL060C-A, YFL013W-A, YLL047W

Microarray analysis - WT vs TF Deletion (indirect evidence; Reimand 2010, PMID 20385592). Strain BY4741; S288C; R1158. Condition: Standard YPD conditions Dataset ewxtracted from The Longhorn Array Database (LAD). Transcription factor gene deletion. Genes positively regulated (1729):
YBR089W, PHO3, PHO5, PBY1, YBR096W, FES1, YMC2, SND3, CMD1, YSA1, TEF2, CBP6, GRS1, PTC4, OPY1, SHE3, CCZ1, YBR134W, CKS1, MAK5, SUP45, ADH5, MRPS9, ARA1, APD1,
SPP381, RIB7, CNS1, AMN1, EXO5, SSE2, SEC66, SWD3, RPS6B, MBA1, PCH2, GDT1, NTC20, MED8, PGI1, KTR3, FTH1, ERV15, NGR1, ATG12, YBR220C, TDP1, YBR224W, YBR226C, MCX1,
AAG1, ERT1, YBR242W, ALG7, GPX2, RRT2, ENP1, HIS7, ARO4, DUT1, TRS20, RGD1, SHM1, YPT10, TSC10, REI1, SLM6, SDH8, EFM2, UBX7, CHK1, PPS1, SSH1, APE3, YBR287W,
APM3, SNF5, BSD2, CTP1, CHA1, PRD1, KAR4, SPB1, LRE1, APA1, EMC1, MGR1, SRO9, LSB5, RRP7, HIS4, RNQ1, FUS1, AGP1, GBP2, ILV6, STP22, LDB16, CDC10, SAT4,
PGK1, RBP95, YCR018C-A, YCR023C, PMP1, FEN2, RIM1, SYP1, RPS14A, ELO2, RRP43, PER1, RRT12, YCR049C, ARE1, THR4, HCM1, CPR4, RSA4, PAT1, TUP1, ABP1, FIG2, YCR090C, CDC39,
CDC50, RDS1, OST4, BRE4, YDL228C, GCS1, SHS1, HEM3, TRM8, SEC31, NUS1, ARF1, VMA1, DLD2, AIR2, PAR32, RPC53, COP1, YDL144C, CCT4, CRD1, BPL1, PPH21, CDC48, YFH1,
RRP42, NSE4, POL3, GET3, YDL096C, PMT1, YDL094C, ASM4, LUC7, YDL086W, SUB2, RPL13A, RPP1A, MDH3, YET3, BDF2, SYO1, SLC1, LHP1, YDL050C, NAT1, YDL038C, BSC1, ARP2, MRX9,
TSC13, NOP1, YDL012C, APC11, SOK1, RPL4B, DAS2, YDR029W, MRH1, YDR034C-A, HEM12, EMC10, YOS9, IPT1, PET100, STN1, RRP1, RLI1, MSH6, GRX3, TMS1, TMN2, FOB1, APC4, VBA4,
TRM1, KIN1, SAC6, CCW22, RGP1, RUB1, PEX7, SAN1, TAF12, YDR149C, CTH1, GIR2, HOM2, ACL4, TAF10, CDC37, STB3, ARG82, HMO1, RSM24, NGG1, SAS4, CDC1, ATC1, UPS3,
SND1, YDR187C, CCT6, RVB1, MSS116, RAV2, MSC2, TCP1, YDR215C, MFB1, GTB1, YDR222W, HTB1, HTA1, ADK1, PCF11, LYS4, SEC26, PEX5, PAM1, CHL4, AKR1, HEL2, TLD1, RNH202,
RRP45, PHM6, MRX10, DPP1, NSE3, RTT103, SRP101, SSD1, DPL1, BFR2, PRO1, CFT1, RSC3, PMT7, TFB1, SSF2, PIB1, IPK1, MCM21, YFT2, SWA2, ASP1, MRPL35, YSP2, YDR327W,
PEX3, UBX5, GPI8, MRX8, YDR338C, FCF1, YDR340W, YDR341C, MRP1, YPS7, SBE2, TRR1, CNL1, YDR360W, BCP1, MOR1, DXO1, VPS74, FRQ1, ARO10, RPP2B, ATO3, EFT2, RVS167, UBA2,
RPT3, UTP5, RPB7, ADE8, RRP17, RPL12B, HKR1, RPN9, TIF35, YDR433W, GPI17, PPZ2, YDR444W, RPS18A, PPN1, GUK1, NHX1, HEH2, MFA1, SDC1, SNF1, PHO8, SAM2, PSP1, GNP1,
YDR544C, YRF1-1, PCM1, RPL12A, AFG1, GLY1, YEL045C, GTA1, GDA1, RAD23, HYP2, SPF1, BUD16, VMA3, SNU13, RIP1, NPP2, EDC3, VAC8, GIM4, PMI40, NUG1, PAC2, NTF2, PRE1,
PRO3, GCD11, SMB1, ARB1, GLN3, MXR1, SAH1, TPA1, HOM3, HIS1, FCY2, RPL34A, FCY21, VHR2, ARG56, RNR1, ALD5, MRX1, ILV1, TRP2, TSC11, PRS2, UBC6, SSA4, KAP123,
TMN3, SHO1, YER119C-A, SCS2, GLO3, RSP5, NSA2, LCP5, RPS26B, GDI1, YER138W-A, UBP5, SPT15, UBP3, YER152C, OXA1, MYG1, COG3, PAB1, BRR2, TMT1, ISC10, YRF1-2, YFL067W, YFL066C,
YFL064C, COS4, AAD6, SWP82, EMP47, RGD2, SEC53, OTU1, ACT1, TUB2, RPO41, RPL22B, MIL1, YFL032W, HAC1, CAF16, STE2, BST1, BUD27, FRS2, GAT1, LPD1, MDJ1, CDC4, VTC2,
SPB4, NIC96, RPN11, GCN20, UBP6, MIC19, IOC3, CSS2, LSB3, HIS2, CDC14, MET10, RPL2A, RRT5, IRC5, OSW7, ERJ5, CNN1, BNA6, RMD8, PRE4, RPN12, YFR056C, IRC7, ADH4,
HXK2, GUS1, ANK1, DOC1, YGL239C, CSE1, ADE57, TAN1, EMC4, VRG4, SDT1, YGL217C, KIP3, NCS6, SPT16, YGL204C, KEX1, ARO8, MCM6, YGL193C, IME4, CDC55, YGL177W, SAE2, XRN1,
ROK1, SUA5, AIM14, INO80, ARO2, RPL9A, FLC3, SEC27, RPL1B, PCL10, CEG1, RSM23, SOH1, RPS2, PRP43, COQ8, YGL114W, TAF6, NSA1, CUE3, RMD9, MLC1, ARC1, RPL28, YGL102C,
LSG1, USE1, SRM1, PAN2, MAD1, LCL3, SCY1, MIY3, YGL081W, KXD1, DBP3, HNM1, AFT1, RPB9, RAD6, SDS23, OLE1, ERV14, MST27, TYW3, TIF4632, RPT6, OCH1, AGA2, RPL24A,
RPL30, SCW11, CWH41, TRP5, PGD1, PIB2, STT3, GET1, CKB1, ATE1, KAP122, PUF4, PMA1, CDH1, ERP6, ERG26, EFM5, SWC4, PEX31, TFG2, ECT1, SEC9, MCY1, SNU71, VMA7,
THG1, YGR026W, IMO32, TIM21, RPL26B, CAX4, ACB1, ORM1, KSS1, BUD9, YGR054W, MUP1, ADE6, SPT4, PRP38, PAC10, YGR079W, RPL11B, PDC6, UTP22, PRP31, VAS1, PCP1, NOP7, SRB5,
VOA1, YGR111W, SHY1, DAM1, YGR114C, YGR115C, YGR117C, RPS23A, NUP57, COG2, MEP1, YGR122W, YGR122C-A, PPT1, ASN2, VSB1, YGR126W, UTP8, PHB1, CAF130, LSB1, YGR137W, VPS62, SKN1, ENP2,
ECL1, NAT2, RPL24B, GPC1, CYS4, PTI1, CHO2, MTR3, NSR1, YGR160W, TIF4631, GTR2, TRS65, PEX35, MSM1, YIP1, RBG2, YGR176W, ATF2, PBP1, TYS1, HGH1, HIP1, PDX1, SKI6,
FYV8, SNG1, YPP1, PMT6, ELP2, ADE3, YGR210C, ZPR1, RPS0A, RSM27, GPI1, CRM1, TOS2, YHB1, YGR237C, PFK1, CPD1, PUP2, ENO1, YGR259C, TNA1, APL6, MES1, YGR265W, FOL2,
HUA1, RNH70, ERV29, ZUO1, YHL050C, YHL049C, EFM1, MUP3, SBP1, RPL8A, GUT1, GOS1, OCA5, RIM101, RIM4, OPI1, APM2, MCO14, YHL017W, OTU2, YHL012W, PRS3, ETP1, YHL008C, STE20,
YHL005C, MRP4, HSE1, RPL14B, OSH7, TCD1, NEM1, GPA1, STP2, ERG11, RPL27A, DIA4, VPS29, ARD1, YSC83, ARG4, DED81, YHR020W, THR1, RPN1, YHI9, SLT2, RRM3, ERC1, PUT2,
RRF1, DDE1, INM1, CUP1-1, CUP1-2, VMA22, GIC1, RPP1, PAN5, SSZ1, HTD2, DYS1, RRP4, TRM5, PCL5, ERG7, NOP10, OSH3, QNS1, PTC7, NMD2, YHR078W, KSP1, GAR1, YNG2,
SFB3, GEP4, BZZ1, DMA1, TOM71, ORC6, SET1, LSM12, EPT1, YHS7, FUR1, ARP1, YHR130C, YHR131C, IGO2, NSG1, WSS1, YCK1, ARO9, RPL42B, CHS7, DSE2, RPC10, DCD1, YHR145C,
CRP1, SKG6, PEX28, SPO12, RTT107, MPC2, SOL3, MTG2, DBP8, NMD3, ENO2, SVP26, RGD3, GND1, GPI16, ERG9, LNP1, MDM31, NVJ1, UTP9, RIX1, RPN10, PPX1, RPS4B, MNL1,
SCH9, SET5, BAT1, PHO12, IMD2, YHR217C, YHR218W, YHR219W, YIL177C, SOA1, NIT1, AIM20, COA1, UBP7, MCM10, SLN1, SSL2, CCT2, AXL2, REV7, FLX1, RPL16A, ASG1, MET18, RRT14,
KGD1, SIM1, QDR2, PRM5, HPM1, SEC24, YIL108W, MOB1, DPH1, LYS12, YIL092W, UTP25, ICE2, YIL089W, KTR7, SDS3, THS1, SEC28, RPN2, SER33, MAM33, YIL067C, ARC15, YIL060W, YIL059C,
RPL34B, MMF1, PCL7, DFG10, NEO1, SYG1, AGE2, GVP36, APQ12, TED1, NOT3, CST6, CKA1, BCY1, SSM4, EMC5, IRR1, YKE4, TIM44, HIS6, FAF1, RPL2B, SNL1, BAR1, MNT3,
FAA3, URM1, EPS1, BET1, CFD1, SGN1, AIM21, DJP1, PRI1, MSL1, DSN1, STS1, SQT1, INA22, YVH1, MGA2, YIR044C, YJL225C, OPT1, NUC1, ACO2, YJL193W, SOP4, RPS14B, MNN11,

Systematic name: YCR084C
Product: chromatin-silencing transcriptional regulator TUP1
